Text mining of the figure suggests these Homo sapiens genes: FADD, TRADD, TRAF2, BID, BAX

Caption: Schematic representation of the apoptotic signaling pathways. The diagram illustrates the extrinsic pathway initiated by death receptor ligands (FasL/TRAIL) binding to death receptors (Fas/TRAILR), leading to the formation of the death-induced signaling complex (DISC). This complex activates caspase-8, which, in turn, activates caspases 3/6/7, leading to apoptosis. The intrinsic pathway is triggered by intrinsic lethal stimuli, activating BH3-only proteins that disrupt the Bcl-2/Bcl-xL/MCL-1 complex, leading to the activation of BAX/BAK and the release of cytochrome C from the mitochondria. Cytochrome C then forms the apoptosome, which activates caspase-9 and, subsequently, caspases 3/6/7, culminating in apoptosis. The diagram also shows the interaction between the extrinsic and intrinsic pathways through Bid
Paper: Mechanism of RCD and the Role of Different Death Signaling Pathways in Cancer. Jianming Zhou, et al. Biomedicines. 2025 Aug;13(8). PMC12383337, F3
Pathway figure: Apoptotic signaling pathways
